Organism: Thermoplasma volcanium (strain ATCC 51530 / DSM 4299 / JCM 9571 / NBRC 15438 / GSS1)

Member: Geranylgeranylglyceryl phosphate synthase, gene TV0745, UniProt Q97AR4, EC 2.5.1.41
  sn-glycerol 1-phosphate + (2E,6E,10E)-geranylgeranyl diphosphate = sn-3-O-(geranylgeranyl)glycerol 1-phosphate + diphosphate [RHEA:23404]
  Cofactors: Mg(2+)
  Location: Cytoplasm
  Function: Prenyltransferase that catalyzes the transfer of the geranylgeranyl moiety of geranylgeranyl diphosphate (GGPP) to the C3 hydroxyl of sn-glycerol-1-phosphate (G1P). This reaction is the first ether-bond-formation step in the biosynthesis of archaeal membrane lipids.
  Evidence for the pathway: by sequence model
Member: Digeranylgeranylglycerophospholipid reductase, gene TV1023, UniProt Q979Y7, EC 1.3.1.101
  2,3-bis-O-(geranylgeranyl)-sn-glycerol 1-phosphate + 8 NADPH + 8 H(+) => 2,3-bis-O-(phytanyl)-sn-glycerol 1-phosphate + 8 NADP(+) [RHEA:36035]
  2,3-bis-O-(geranylgeranyl)-sn-glycerol 1-phosphate + 8 NADH + 8 H(+) => 2,3-bis-O-(phytanyl)-sn-glycerol 1-phosphate + 8 NAD(+) [RHEA:36039]
  a 2,3-bis-O-(geranylgeranyl)-sn-glycerol 1-phospholipid + 8 AH2 => a 2,3-bis-O-phytanyl-sn-glycerol 1-phospholipid + 8 A [RHEA:64376]
  CDP-2,3-bis-O-(geranylgeranyl)-sn-glycerol + 8 AH2 => CDP-2,3-bis-O-(phytanyl)-sn-glycerol + 8 A [RHEA:84207]
  archaetidylserine + 8 AH2 => 2,3-bis-O-phytanyl-sn-glycero-3-phospho-L-serine + 8 A [RHEA:84215]
  Cofactors: FAD
  Evidence for the pathway: by sequence model
Member: CDP-archaeol synthase, gene carS (TV0187), UniProt Q97CB5, EC 2.7.7.67
  2,3-bis-O-(geranylgeranyl)-sn-glycerol 1-phosphate + CTP + H(+) = CDP-2,3-bis-O-(geranylgeranyl)-sn-glycerol + diphosphate [RHEA:25690]
  Cofactors: Mg(2+)
  Location: Cell membrane; Multi-pass membrane protein
  Function: Catalyzes the formation of CDP-2,3-bis-(O-geranylgeranyl)-sn-glycerol (CDP-archaeol) from 2,3-bis-(O-geranylgeranyl)-sn-glycerol 1-phosphate (DGGGP) and CTP. This reaction is the third ether-bond-formation step in the biosynthesis of archaeal membrane lipids.
  Evidence for the pathway: by sequence model
Member: Glycerol-1-phosphate dehydrogenase [NAD(P)+], gene egsA (TV1251), UniProt Q979B1, EC 1.1.1.261
  sn-glycerol 1-phosphate + NAD(+) = dihydroxyacetone phosphate + NADH + H(+) [RHEA:21412]
  sn-glycerol 1-phosphate + NADP(+) = dihydroxyacetone phosphate + NADPH + H(+) [RHEA:21416]
  Cofactors: Zn(2+)
  Location: Cytoplasm
  Evidence for the pathway: by sequence model

Pathway: glycerophospholipid metabolism (membrane lipid metabolism) in Thermoplasma volcanium (strain ATCC 51530 / DSM 4299 / JCM 9571 / NBRC 15438 / GSS1).
